Gautam2020-Metabolic network of Thermotoga sp. Strain RQ7 (BioModels BIOMD0000001092): Benzoate degradation
Organism: Thermotoga sp. RQ7
1 reaction and 2 genes.
The model assigns no subsystems; reactions are grouped by the KEGG pathway of their KEGG reaction, so a group may be only a fragment of its pathway.

1. Acetaldehyde dehydrogenase (acetylating) (ACALD), EC 1.2.1.10
   Acetaldehyde + CoA + NAD -> Acetyl_CoA + H + NADH; Nicotinamide adenine dinucleotide - reduced  (cytosol)
   Genes: TRQ7_RS00035 and TRQ7_RS04350